Reaction: H2O + Benzyloxycarbonyl-Val-Val-Arg-7-amino-4-methylcoumarin <-> Benzyloxycarbonyl-Val-Val-Arg + 7-Amino-4-methylcoumarin (SABIO-RK)

Plasmodium falciparum: Cysteine endopeptidases (EC 3.4.22), Q9N6S8. Source: Characterization of native and recombinant falcipain-2, a principal trophozoite cysteine protease and essential hemoglobinase of Plasmodium falciparum (PMID 10887194).
  - Benzyloxycarbonyl-Val-Val-Arg-7-amino-4-methylcoumarin + H2O => Benzyloxycarbonyl-Val-Val-Arg + 7-Amino-4-methylcoumarin; tissue trophozoite; pH 5.5, 37 °C; Km(Benzyloxycarbonyl-Val-Val-Arg-7-amino-4-methylcoumarin) 5.11e-05 M, concentration(unknown compound) 6e-10 to 7e-10 M, kcat/Km(Benzyloxycarbonyl-Val-Val-Arg-7-amino-4-methylcoumarin) 568 M^-1 s^-1, kcat 0.029 s^-1
  - Benzyloxycarbonyl-Val-Val-Arg-7-amino-4-methylcoumarin + H2O => Benzyloxycarbonyl-Val-Val-Arg + 7-Amino-4-methylcoumarin; tissue trophozoite; recombinant; pH 5.5, 37 °C; Km(Benzyloxycarbonyl-Val-Val-Arg-7-amino-4-methylcoumarin) 6.7e-06 M, kcat 0.027 s^-1, concentration(unknown compound) 1.4e-09 M, kcat/Km(Benzyloxycarbonyl-Val-Val-Arg-7-amino-4-methylcoumarin) 4030 M^-1 s^-1